Biophysical Survey of Small-Molecule Beta-Catenin Inhibitors: A Cautionary Tale
Biophysical Survey of Small-Molecule β-Catenin Inhibitors: A Cautionary Tale. Michael A. McCoy, et al. J Med Chem. 2022 May 26;65(10):7246-7261. PMC9150122, F1

Schematic of the Wnt signaling pathway in both the inactive (left) and active (right) state.

Possible Homo sapiens genes, matched automatically to the figure's text: CTNNB1, LRP6, LRP5, BCL9, CCND1, MMP7
